4-phenylphenol
Rattus norvegicus, Comparative Toxicogenomics Database, MeSH C019046

4-phenylphenol binds to protein:
- Ar (PMID 14565775)

4-phenylphenol results in increased activity of protein:
- Esr1 (PMID 18028983)

Interactions in context:
- UGT2B1 protein results in increased glucuronidation of 4-phenylphenol (PMID 11836149, 12153725, 8302279)
- UGT2B15 protein results in increased metabolism of 4-phenylphenol (PMID 7574722)
